Regulog: LldR - Rhodobacterales
Species: Rhodobacterales
Database: RegPrecise 3
Biological process: Lactate utilization
Effector: L-lactate
Regulator family: GntR/Others
Regulator type: Transcription factor
Regulation mode: repressor
Genomes: Rhodobacterales bacterium HTCC2654 (2 genes); Paracoccus denitrificans PD1222 (6 genes)
Most common sites: GTGGTCAATAATATTTACCAC, GTGGTAAATATTATTGACCAC, ATGGTCAAATTATTTTACCAA, TTGGTAAAATAATTTGACCAT

Regulated gene orthologs, most conserved first:
- dld (D-Lactate dehydrogenase): 2 of 2 genomes (RB2654_23243, Pden_2928)
- lldR (Lactate-responsive regulator LldR, GntR family): 2 of 2 genomes (RB2654_23238, Pden_2929)
- lldP (L-lactate permease): 1 of 2 genomes (Pden_2927)
- lldE (L-lactate dehydrogenase, Fe-S oxidoreductase subunit LldE): 1 of 2 genomes (Pden_2926)
- lldF (L-lactate dehydrogenase, Iron-sulfur cluster-binding subunit LldF): 1 of 2 genomes (Pden_2925)
- lldG (L-lactate dehydrogenase, subunit LldG): 1 of 2 genomes (Pden_2924)
